EC 4.1.3.45: 3-hydroxybenzoate synthase (BRENDA)
Reaction: chorismate = 3-hydroxybenzoate + pyruvate
Class: Lyases > Carbon-carbon lyases > Oxo-acid-lyases
Synonyms: 3-HBA synthase, 3-hydroxybenzoate synthase, 3HBA synthase, bra8, chorismatase/3-hydroxybenzoate synthase, Cuv10, hyg5, S-citramalyl-CoA lyase, S-citramalyl-coenzyme A lyase, XanB2

Friedmann, S.; Alber, B.E.; Fuchs, G. Properties of R-citramalyl-coenzyme A lyase and its role in the autotrophic 3-hydroxypropionate cycle of Chloroflexus aurantiacus (2007), J. Bacteriol., 189, 2906-2914.
Organisms: Chloroflexus aurantiacus
Names used: S-citramalyl-CoA lyase; S-citramalyl-coenzyme A lyase

Jiang, Y.; Wang, H.; Lu, C.; Ding, Y.; Li, Y.; Shen, Y. Identification and characterization of the cuevaene A biosynthetic gene cluster in Streptomyces sp. LZ35 (2013), ChemBioChem, 14, 1468-1475.
Organisms: Streptomyces sp., Streptomyces sp. LZ35
Natural substrates and products: 3-hydroxybenzoate + pyruvate + H2O <=> chorismate [Streptomyces sp., Streptomyces sp. LZ35]; chorismate <=> 3-hydroxybenzoate + pyruvate + H2O [Streptomyces sp., Streptomyces sp. LZ35]
KM: 0.0261 mM for chorismate (at pH 6.5 and 26°C) [Streptomyces sp.]
kcat: 0.11 s-1 for 3-hydroxybenzoate (at pH 6.5 and 26°C) [Streptomyces sp.]
pH optimum: 6.5 (at 26°C) [Streptomyces sp.]
Temperature optimum: 26 °C [Streptomyces sp.]
Temperature range: 20-28 °C (the enzyme exhibits more than 75% of its maximum activity between 20 and 28°C) [Streptomyces sp.]
Names used: 3-HBA synthase [Streptomyces sp.]; Cuv10 [Streptomyces sp.]; hyg5 [Streptomyces sp.]

Zhou, L.; Wang, J.Y.; Wu, J.; Wang, J.; Poplawsky, A.; Lin, S.; Zhu, B.; Chang, C.; Zhou, T.; Zhang, L.H.; He, Y.W. The diffusible factor synthase XanB2 is a bifunctional chorismatase that links the shikimate pathway to ubiquinone and xanthomonadins biosynthetic pathways (2013), Mol. Microbiol., 87, 80-93.
Organisms: Xanthomonas campestris pv. campestris
Natural substrates and products: chorismate -> 3-hydroxybenzoate + pyruvate; no activity with 3-hydroxybenzoate and 4-hydroxybenzoate
Names used: XanB2

Zhou, L.; Huang, T.W.; Wang, J.Y.; Sun, S.; Chen, G.; Poplawsky, A.; He, Y.W. The rice bacterial pathogen Xanthomonas oryzae pv. oryzae produces 3-hydroxybenzoic acid and 4-hydroxybenzoic acid via XanB2 for use in xanthomonadin, ubiquinone, and exopolysaccharide biosynthesis (2013), Mol. Plant Microbe Interact., 26, 1239-1248.
Organisms: Xanthomonas oryzae pv. oryzae, Xanthomonas oryzae pv. oryzae PXO99A
Natural substrates and products: chorismate -> 3-hydroxybenzoate + pyruvate [Xanthomonas oryzae pv. oryzae, Xanthomonas oryzae pv. oryzae PXO99A]
Function: malfunction (a xanB2 deletion mutant exhibits a pleiotropic phenotype, including xanthomonadin deficiency, producing less exopolysaccharide, lower viability and H2O2 resistance, and lower virulence) [Xanthomonas oryzae pv. oryzae]; metabolism (the enzyme is a key metabolic enzyme linking xanthomonadin, coenzyme Q, and exopolysaccharide biosynthesis) [Xanthomonas oryzae pv. oryzae]
Names used: XanB2 [Xanthomonas oryzae pv. oryzae]

Andexer, J.N.; Kendrew, S.G.; Nur-e-Alam, M.; Lazos, O.; Foster, T.A.; Zimmermann, A.S.; Warneck, T.D.; Suthar, D.; Coates, N.J.; Koehn, F.E.; Skotnicki, J.S.; Carter, G.T.; Gregory, M.A.; Martin, C.J.; Moss, S.J.; Leadlay, P.F.; Wilkinson, B. Biosynthesis of the immunosuppressants FK506, FK520, and rapamycin involves a previously undescribed family of enzymes acting on chorismate (2011), Proc. Natl. Acad. Sci. USA, 108, 4776-4781.
Organisms: Streptomyces hygroscopicus
Natural substrates and products: chorismate -> 3-hydroxybenzoate + pyruvate + H2O
KM: 0.53 mM for chorismate (in deuterated potassium phosphate buffer (20 mM, pH 7.0), at 20°C)
kcat: 22.4 s-1 for chorismate (in deuterated potassium phosphate buffer (20 mM, pH 7.0), at 20°C)
Cloning: expressed in Escherichia coli and in Streptomyces hygroscopicus BIOT-4010 cells
Purification: Ni-NTA column chromatography
Names used: 3-hydroxybenzoate synthase; 3HBA synthase; hyg5

Hubrich, F.; Juneja, P.; Mueller, M.; Diederichs, K.; Welte, W.; Andexer, J.N. Chorismatase mechanisms reveal fundamentally different types of reaction in a single conserved protein fold (2015), J. Am. Chem. Soc., 137, 11032-11037 .
Organisms: Streptomyces hygroscopicus
Protein: O30478
Reaction and mechanism: chorismate = 3-hydroxybenzoate + pyruvate (a hydrolysis-elimination mechanism for CH-Hyg5 is observed. No external oxygen is incorporated into the Hyg5 products indicated an intramolecular mechanism for the Hyg5 reaction. A pericyclic mechanism, as described for chorismate-converting enzymes producing the 2- and 4-regioisomeric hydroxybenzoates, can also be ruled out due to the position of the hydroxyl group in 3-hydroxybenzoate. Arene oxide reaction mechansim analysis, overview)
Natural substrates and products: chorismate -> 3-hydroxybenzoate + pyruvate; chorismate => 3-hydroxybenzoate + pyruvate
Substrates and products: no activity with 3,4-trans-dihydroxy-cyclohexa-1,5-diene-1-carboxylate and enoyl benzoate by enzyme Hyg5
Inhibitors (-): 3-(2-carboxyethyl) benzoate
Function: evolution (three subfamilies of chorismatases are described that convert chorismate into different (dihydro-)benzoate derivatives (CH-FkbO, CH-Hyg5, and CH-XanB2). The CH-FkbO and CH-Hyg5 subfamilies share the same protein fold, but employ fundamentally different reaction mechanisms, comparisons of the reaction mechanism of CH-FkbO and CH-Hyg5, and structure-function analysis, overview); involvement of residue C327 in directing the selectivity of product formation is underlined by the crystal structure of the mutant Hyg5 C327S with the product 3-hydroxybenzoate
Variants: C327A (the mutation leads to decreased activity (6%) compared to the wild type enzyme and results in a complete loss of product selectivity); C327A (the Hyg5 mutant shows 6% decreased activity compared to the wild-type, and results in a complete loss of product selectivity. The FkbO product (4R,5R)-4,5-dihydroxycyclohexa-1(6),2-diene-1-carboxylate as well as the XanB2 product 4-hydroxybenzoate are produced); C327A/G240A (the Hyg5 double mutant shows the same behavior as the single mutants, but along with a more dramatic loss of activity); G240A (the mutation leads to decreased activity (55%) compared to the wild type enzyme and results in a complete loss of product selectivity); G240A (the Hyg5 mutant shows 55% decreased activity compared to the wild-type, and results in a complete loss of product selectivity. The FkbO product (4R,5R)-4,5-dihydroxycyclohexa-1(6),2-diene-1-carboxylate as well as the XanB2 product 4-hydroxybenzoate are produced)
Names used: 3-hydroxybenzoate synthase; CH-Hyg5; chorismatase; chorismatase/3-hydroxybenzoate synthase; hyg5

Schoener, T.A.; Fuchs, S.W.; Reinhold-Hurek, B.; Bode, H.B. Identification and biosynthesis of a novel xanthomonadin-dialkylresorcinol-hybrid from Azoarcus sp. BH72 (2014), PLoS ONE, 9, e90922 .
Organisms: Azoarcus olearius
Natural substrates and products: chorismate -> 3-hydroxybenzoate + pyruvate
Names used: arcB